MNXR172493: reaction in the MetaNetX namespace

Reaction: KPR-NADP+-(R)-Pantoate complex (MNXM1099952) = KPR-NADP+ complex (MNXM1099953) + (R)-pantoate (MNXM593)
Not balanced or not checked.
Compounds:
- KPR-NADP+-(R)-Pantoate complex (MNXM1099952; sabiorkM:30524)
- KPR-NADP+ complex (MNXM1099953; sabiorkM:30525)
- (R)-pantoate (MNXM593; chebi:15980), C6H11O4, charge -1, SMILES CC(C)(CO)[C@@H](O)C(=O)[O-]

The same reaction in each source database:
- SABIO-RK 14657: (R)-Pantoate + KPR-NADP+ complex = KPR-NADP+-(R)-Pantoate complex
